Possible Homo sapiens genes, matched automatically to the figure's text: LPA, PEA15, CXCL1, CXCL8, CCL2

Caption: A model for TNF-α-induced expression of the inflammation-associated genes mediated by PLCϵ. In Caco2 cells, TNF-α stimulation induces the early phase of NF-κB activation via the canonical NF-κB pathway involving IKK, leading to the expression of the inflammation-associated genes (left). Concomitantly, it induces the late phase of NF-κB activation via enhancing the production and secretion of LPA, which activates the PLCϵ-PKD axis in an autocrine manner and leads to phosphorylation of PEA15. The phosphorylated PEA15 binds to the activated RSK and holds it in the cytoplasm, thereby inducing IκB phosphorylation.
Paper: Phospholipase Cϵ Activates Nuclear Factor-κB Signaling by Causing Cytoplasmic Localization of Ribosomal S6 Kinase and Facilitating Its Phosphorylation of Inhibitor κB in Colon Epithelial Cells. Masahiro Wakita, et al. J Biol Chem. 2016 Jun 10;291(24):12586-12600. PMC4933442, F8
Pathway figure: TNF-Alpha-induced expression of the inflammation-associated genes mediated by PLCE
